Hypoxanthine
Bos taurus, Comparative Toxicogenomics Database, MeSH D019271

Interactions in context:
- Hypoxanthine inhibits the reaction [[PNP protein co-treated with Dithiothreitol co-treated with Inosine] results in increased reduction of arsenic acid] (PMID 12388830)
- SOD1 protein inhibits the reaction [[Hypoxanthine co-treated with XDH protein] results in increased reduction of Nitroblue Tetrazolium] (PMID 9630350)
- [Hypoxanthine co-treated with XDH protein] results in increased secretion of Reactive Oxygen Species (PMID 9184692)
- [XDH protein co-treated with Hypoxanthine] results in increased activity of and results in increased reduction of 3-nitrobenzanthrone (PMID 20545351)

Effects on cell and tissue processes:
- [[Hypoxanthine co-treated with XDH protein] results in increased secretion of Reactive Oxygen Species] which results in increased apoptotic process, in CD4-Positive T-Lymphocytes, Cell Line (PMID 9184692)
